Terpenoid biosynthesis in Aspergillus calidoustus (part 1 of 2)

Class: Secondary metabolite biosynthesis

Member: Ophiobolin F synthase, gene AcldOS, UniProt A0A0U5G0B1, EC 4.2.3.145, 2.5.1.29, 2.5.1.81
  isopentenyl diphosphate + (2E,6E)-farnesyl diphosphate => (2E,6E,10E)-geranylgeranyl diphosphate + diphosphate [RHEA:17653] PMID:32725018
  isopentenyl diphosphate + (2E,6E,10E)-geranylgeranyl diphosphate => (2E,6E,10E,14E)-geranylfarnesyl diphosphate + diphosphate [RHEA:25694] PMID:32725018
  (2E,6E,10E,14E)-geranylfarnesyl diphosphate + H2O => ophiobolin F + diphosphate [RHEA:41552] PMID:32725018
  Cofactors: Mg(2+)
  Function: Bifunctional sesterterpene synthase that converts isopentenyl diphosphate (IPP) and dimethylallyl diphosphate (DMAPP) into ophiobolin F (PubMed:32725018). The C-terminal prenyltransferase (PT) domain of AcldOS converts isopentenyl diphosphate and dimethylallyl diphosphate into geranylfarnesyl diphosphate (GFPP), whereas the N-terminal terpene cyclase (TC) domain catalyzes the cyclization of GFPP to ophiobolin F (PubMed:32725018).
  Evidence for the pathway: experimental (PMID:32725018)
Member: Non-reducing polyketide synthase ausA, gene ausA, UniProt A0A0U5GFS8, EC 2.3.1.-
  3 malonyl-CoA + acetyl-CoA + 2 S-adenosyl-L-methionine => 3,5-dimethylorsellinate + 2 S-adenosyl-L-homocysteine + 3 CO2 + 4 CoA [RHEA:49628]
  Function: Non-reducing polyketide synthase; part of the gene cluster that mediates the biosynthesis of calidodehydroaustin, a fungal meroterpenoid (PubMed:28233494, PubMed:29076725). The first step of the pathway is the synthesis of 3,5-dimethylorsellinic acid by the polyketide synthase ausA (PubMed:28233494). 3,5-dimethylorsellinic acid is then prenylated by the polyprenyl transferase ausN (PubMed:28233494). Further epoxidation by the FAD-dependent monooxygenase ausM and cyclization by the probable terpene cyclase ausL lead to the formation of protoaustinoid A (By similarity). Protoaustinoid A is then oxidized to spiro-lactone preaustinoid A3 by the combined action of the FAD-binding monooxygenases ausB and ausC, and the dioxygenase ausE (By similarity). Acid-catalyzed keto-rearrangement and ring contraction of the tetraketide portion of preaustinoid A3 by ausJ lead to the formation of preaustinoid A4 (By similarity). The aldo-keto reductase ausK, with the help of ausH, is involved in the next step by transforming preaustinoid A4 into isoaustinone which is in turn hydroxylated by the P450 monooxygenase ausI to form austinolide (By similarity). The cytochrome P450 monooxygenase ausG modifies austinolide to austinol (By similarity). Austinol is further acetylated to austin by the O-acetyltransferase ausP, which spontaneously changes to dehydroaustin (PubMed:28233494). The cytochrome P450 monooxygenase ausR then converts dehydroaustin is into 7-dehydrodehydroaustin (PubMed:28233494). The hydroxylation catalyzed by ausR permits the O-acetyltransferase ausQ to add an additional acetyl group to the molecule, leading to the formation of acetoxydehydroaustin (PubMed:28233494). The short chain dehydrogenase ausT catalyzes the reduction of the double bond present between carbon atoms 1 and 2 to convert 7-dehydrodehydroaustin into 1,2-dihydro-7-hydroxydehydroaustin (PubMed:28233494). AusQ catalyzes not only an acetylation reaction but also the addition of the PKS ausV diketide product to 1,2-dihydro-7-hydroxydehydroaustin, forming precalidodehydroaustin (PubMed:28233494). Finally, the iron/alpha-ketoglutarate-dependent dioxygenase converts precalidodehydroaustin into calidodehydroaustin (PubMed:28233494).
  Evidence for the pathway: experimental (PMID:28233494)
Member: FAD-binding monooxygenase ausB, gene ausB, UniProt A0A0U4ZPL6, EC 1.14.13.-
  protoaustinoid A + AH2 + O2 => berkeleyone A + A + H2O [RHEA:65140]
  Cofactors: FAD
  Function: FAD-binding monooxygenase; part of the gene cluster that mediates the biosynthesis of calidodehydroaustin, a fungal meroterpenoid (PubMed:28233494, PubMed:29076725). The first step of the pathway is the synthesis of 3,5-dimethylorsellinic acid by the polyketide synthase ausA (PubMed:28233494). 3,5-dimethylorsellinic acid is then prenylated by the polyprenyl transferase ausN (PubMed:28233494). Further epoxidation by the FAD-dependent monooxygenase ausM and cyclization by the probable terpene cyclase ausL lead to the formation of protoaustinoid A (By similarity). Protoaustinoid A is then oxidized to spiro-lactone preaustinoid A3 by the combined action of the FAD-binding monooxygenases ausB and ausC, and the dioxygenase ausE (By similarity). Acid-catalyzed keto-rearrangement and ring contraction of the tetraketide portion of preaustinoid A3 by ausJ lead to the formation of preaustinoid A4 (By similarity). The aldo-keto reductase ausK, with the help of ausH, is involved in the next step by transforming preaustinoid A4 into isoaustinone which is in turn hydroxylated by the P450 monooxygenase ausI to form austinolide (By similarity). The cytochrome P450 monooxygenase ausG modifies austinolide to austinol (By similarity). Austinol is further acetylated to austin by the O-acetyltransferase ausP, which spontaneously changes to dehydroaustin (PubMed:28233494). The cytochrome P450 monooxygenase ausR then converts dehydroaustin is into 7-dehydrodehydroaustin (PubMed:28233494). The hydroxylation catalyzed by ausR permits the O-acetyltransferase ausQ to add an additional acetyl group to the molecule, leading to the formation of acetoxydehydroaustin (PubMed:28233494). The short chain dehydrogenase ausT catalyzes the reduction of the double bond present between carbon atoms 1 and 2 to convert 7-dehydrodehydroaustin into 1,2-dihydro-7-hydroxydehydroaustin (PubMed:28233494). AusQ catalyzes not only an acetylation reaction but also the addition of the PKS ausV diketide product to 1,2-dihydro-7-hydroxydehydroaustin, forming precalidodehydroaustin (PubMed:28233494). Finally, the iron/alpha-ketoglutarate-dependent dioxygenase converts precalidodehydroaustin into calidodehydroaustin (PubMed:28233494).
  Evidence for the pathway: curator inference (PMID:28233494)
Member: FAD-binding monooxygenase ausC, gene ausC, UniProt A0A0U5HAQ4, EC 1.14.13.-
  preaustinoid A + AH2 + O2 => preaustinoid A1 + A + H2O [RHEA:65168]
  Cofactors: FAD
  Function: FAD-binding monooxygenase; part of the gene cluster that mediates the biosynthesis of calidodehydroaustin, a fungal meroterpenoid (PubMed:28233494, PubMed:29076725). The first step of the pathway is the synthesis of 3,5-dimethylorsellinic acid by the polyketide synthase ausA (PubMed:28233494). 3,5-dimethylorsellinic acid is then prenylated by the polyprenyl transferase ausN (PubMed:28233494). Further epoxidation by the FAD-dependent monooxygenase ausM and cyclization by the probable terpene cyclase ausL lead to the formation of protoaustinoid A (By similarity). Protoaustinoid A is then oxidized to spiro-lactone preaustinoid A3 by the combined action of the FAD-binding monooxygenases ausB and ausC, and the dioxygenase ausE (By similarity). Acid-catalyzed keto-rearrangement and ring contraction of the tetraketide portion of preaustinoid A3 by ausJ lead to the formation of preaustinoid A4 (By similarity). The aldo-keto reductase ausK, with the help of ausH, is involved in the next step by transforming preaustinoid A4 into isoaustinone which is in turn hydroxylated by the P450 monooxygenase ausI to form austinolide (By similarity). The cytochrome P450 monooxygenase ausG modifies austinolide to austinol (By similarity). Austinol is further acetylated to austin by the O-acetyltransferase ausP, which spontaneously changes to dehydroaustin (PubMed:28233494). The cytochrome P450 monooxygenase ausR then converts dehydroaustin is into 7-dehydrodehydroaustin (PubMed:28233494). The hydroxylation catalyzed by ausR permits the O-acetyltransferase ausQ to add an additional acetyl group to the molecule, leading to the formation of acetoxydehydroaustin (PubMed:28233494). The short chain dehydrogenase ausT catalyzes the reduction of the double bond present between carbon atoms 1 and 2 to convert 7-dehydrodehydroaustin into 1,2-dihydro-7-hydroxydehydroaustin (PubMed:28233494). AusQ catalyzes not only an acetylation reaction but also the addition of the PKS ausV diketide product to 1,2-dihydro-7-hydroxydehydroaustin, forming precalidodehydroaustin (PubMed:28233494). Finally, the iron/alpha-ketoglutarate-dependent dioxygenase converts precalidodehydroaustin into calidodehydroaustin (PubMed:28233494).
  Evidence for the pathway: curator inference (PMID:28233494)
Member: Methyltransferase ausD, gene ausD, UniProt A0A0U5GFQ6, EC 2.1.3.-
  Function: Methyltransferase; part of the gene cluster that mediates the biosynthesis of calidodehydroaustin, a fungal meroterpenoid (PubMed:28233494, PubMed:29076725). The first step of the pathway is the synthesis of 3,5-dimethylorsellinic acid by the polyketide synthase ausA (PubMed:28233494). 3,5-dimethylorsellinic acid is then prenylated by the polyprenyl transferase ausN (PubMed:28233494). Further epoxidation by the FAD-dependent monooxygenase ausM and cyclization by the probable terpene cyclase ausL lead to the formation of protoaustinoid A (By similarity). Protoaustinoid A is then oxidized to spiro-lactone preaustinoid A3 by the combined action of the FAD-binding monooxygenases ausB and ausC, and the dioxygenase ausE (By similarity). Acid-catalyzed keto-rearrangement and ring contraction of the tetraketide portion of preaustinoid A3 by ausJ lead to the formation of preaustinoid A4 (By similarity). The aldo-keto reductase ausK, with the help of ausH, is involved in the next step by transforming preaustinoid A4 into isoaustinone which is in turn hydroxylated by the P450 monooxygenase ausI to form austinolide (By similarity). The cytochrome P450 monooxygenase ausG modifies austinolide to austinol (By similarity). Austinol is further acetylated to austin by the O-acetyltransferase ausP, which spontaneously changes to dehydroaustin (PubMed:28233494). The cytochrome P450 monooxygenase ausR then converts dehydroaustin is into 7-dehydrodehydroaustin (PubMed:28233494). The hydroxylation catalyzed by ausR permits the O-acetyltransferase ausQ to add an additional acetyl group to the molecule, leading to the formation of acetoxydehydroaustin (PubMed:28233494). The short chain dehydrogenase ausT catalyzes the reduction of the double bond present between carbon atoms 1 and 2 to convert 7-dehydrodehydroaustin into 1,2-dihydro-7-hydroxydehydroaustin (PubMed:28233494). AusQ catalyzes not only an acetylation reaction but also the addition of the PKS ausV diketide product to 1,2-dihydro-7-hydroxydehydroaustin, forming precalidodehydroaustin (PubMed:28233494). Finally, the iron/alpha-ketoglutarate-dependent dioxygenase converts precalidodehydroaustin into calidodehydroaustin (PubMed:28233494).
  Evidence for the pathway: curator inference (PMID:28233494)
Member: Multifunctional dioxygenase ausE, gene ausE, UniProt A0A0U5GHG9, EC 1.14.11.-
  preaustinoid A1 + 2-oxoglutarate + O2 => preaustinoid A2 + succinate + CO2 + H2O [RHEA:65132]
  preaustinoid A2 + 2-oxoglutarate + O2 => preaustinoid A3 + succinate + CO2 + H2O [RHEA:65156]
  berkeleyone A + 2-oxoglutarate + O2 => preaustinoid A + succinate + CO2 + H2O [RHEA:65144]
  Cofactors: Fe cation
  Function: Multifunctional dioxygenase; part of the gene cluster that mediates the biosynthesis of calidodehydroaustin, a fungal meroterpenoid (PubMed:28233494, PubMed:29076725). The first step of the pathway is the synthesis of 3,5-dimethylorsellinic acid by the polyketide synthase ausA (PubMed:28233494). 3,5-dimethylorsellinic acid is then prenylated by the polyprenyl transferase ausN (PubMed:28233494). Further epoxidation by the FAD-dependent monooxygenase ausM and cyclization by the probable terpene cyclase ausL lead to the formation of protoaustinoid A (By similarity). Protoaustinoid A is then oxidized to spiro-lactone preaustinoid A3 by the combined action of the FAD-binding monooxygenases ausB and ausC, and the dioxygenase ausE (By similarity). Acid-catalyzed keto-rearrangement and ring contraction of the tetraketide portion of preaustinoid A3 by ausJ lead to the formation of preaustinoid A4 (By similarity). The aldo-keto reductase ausK, with the help of ausH, is involved in the next step by transforming preaustinoid A4 into isoaustinone which is in turn hydroxylated by the P450 monooxygenase ausI to form austinolide (By similarity). The cytochrome P450 monooxygenase ausG modifies austinolide to austinol (By similarity). Austinol is further acetylated to austin by the O-acetyltransferase ausP, which spontaneously changes to dehydroaustin (PubMed:28233494). The cytochrome P450 monooxygenase ausR then converts dehydroaustin is into 7-dehydrodehydroaustin (PubMed:28233494). The hydroxylation catalyzed by ausR permits the O-acetyltransferase ausQ to add an additional acetyl group to the molecule, leading to the formation of acetoxydehydroaustin (PubMed:28233494). The short chain dehydrogenase ausT catalyzes the reduction of the double bond present between carbon atoms 1 and 2 to convert 7-dehydrodehydroaustin into 1,2-dihydro-7-hydroxydehydroaustin (PubMed:28233494). AusQ catalyzes not only an acetylation reaction but also the addition of the PKS ausV diketide product to 1,2-dihydro-7-hydroxydehydroaustin, forming precalidodehydroaustin (PubMed:28233494). Finally, the iron/alpha-ketoglutarate-dependent dioxygenase converts precalidodehydroaustin into calidodehydroaustin (PubMed:28233494).
  Evidence for the pathway: curator inference (PMID:28233494)
Member: Austinoid biosynthesis cluster protein F, gene ausF, UniProt A0A0U5HAP0
  Function: Part of the gene cluster that mediates the biosynthesis of calidodehydroaustin, a fungal meroterpenoid (PubMed:28233494, PubMed:29076725). The first step of the pathway is the synthesis of 3,5-dimethylorsellinic acid by the polyketide synthase ausA (PubMed:28233494). 3,5-dimethylorsellinic acid is then prenylated by the polyprenyl transferase ausN (PubMed:28233494). Further epoxidation by the FAD-dependent monooxygenase ausM and cyclization by the probable terpene cyclase ausL lead to the formation of protoaustinoid A (By similarity). Protoaustinoid A is then oxidized to spiro-lactone preaustinoid A3 by the combined action of the FAD-binding monooxygenases ausB and ausC, and the dioxygenase ausE (By similarity). Acid-catalyzed keto-rearrangement and ring contraction of the tetraketide portion of preaustinoid A3 by ausJ lead to the formation of preaustinoid A4 (By similarity). The aldo-keto reductase ausK, with the help of ausH, is involved in the next step by transforming preaustinoid A4 into isoaustinone which is in turn hydroxylated by the P450 monooxygenase ausI to form austinolide (By similarity). The cytochrome P450 monooxygenase ausG modifies austinolide to austinol (By similarity). Austinol is further acetylated to austin by the O-acetyltransferase ausP, which spontaneously changes to dehydroaustin (PubMed:28233494). The cytochrome P450 monooxygenase ausR then converts dehydroaustin is into 7-dehydrodehydroaustin (PubMed:28233494). The hydroxylation catalyzed by ausR permits the O-acetyltransferase ausQ to add an additional acetyl group to the molecule, leading to the formation of acetoxydehydroaustin (PubMed:28233494). The short chain dehydrogenase ausT catalyzes the reduction of the double bond present between carbon atoms 1 and 2 to convert 7-dehydrodehydroaustin into 1,2-dihydro-7-hydroxydehydroaustin (PubMed:28233494). AusQ catalyzes not only an acetylation reaction but also the addition of the PKS ausV diketide product to 1,2-dihydro-7-hydroxydehydroaustin, forming precalidodehydroaustin (PubMed:28233494). Finally, the iron/alpha-ketoglutarate-dependent dioxygenase converts precalidodehydroaustin into calidodehydroaustin (PubMed:28233494).
  Evidence for the pathway: curator inference (PMID:28233494)
Member: Cytochrome P450 monooxygenase ausG, gene ausG, UniProt A0A0U4ZPJ7, EC 1.-.-.-
  Cofactors: heme
  Location: Membrane; Single-pass membrane protein
  Function: Cytochrome P450 monooxygenase; part of the gene cluster that mediates the biosynthesis of calidodehydroaustin, a fungal meroterpenoid (PubMed:28233494, PubMed:29076725). The first step of the pathway is the synthesis of 3,5-dimethylorsellinic acid by the polyketide synthase ausA (PubMed:28233494). 3,5-dimethylorsellinic acid is then prenylated by the polyprenyl transferase ausN (PubMed:28233494). Further epoxidation by the FAD-dependent monooxygenase ausM and cyclization by the probable terpene cyclase ausL lead to the formation of protoaustinoid A (By similarity). Protoaustinoid A is then oxidized to spiro-lactone preaustinoid A3 by the combined action of the FAD-binding monooxygenases ausB and ausC, and the dioxygenase ausE (By similarity). Acid-catalyzed keto-rearrangement and ring contraction of the tetraketide portion of preaustinoid A3 by ausJ lead to the formation of preaustinoid A4 (By similarity). The aldo-keto reductase ausK, with the help of ausH, is involved in the next step by transforming preaustinoid A4 into isoaustinone which is in turn hydroxylated by the P450 monooxygenase ausI to form austinolide (By similarity). The cytochrome P450 monooxygenase ausG modifies austinolide to austinol (By similarity). Austinol is further acetylated to austin by the O-acetyltransferase ausP, which spontaneously changes to dehydroaustin (PubMed:28233494). The cytochrome P450 monooxygenase ausR then converts dehydroaustin is into 7-dehydrodehydroaustin (PubMed:28233494). The hydroxylation catalyzed by ausR permits the O-acetyltransferase ausQ to add an additional acetyl group to the molecule, leading to the formation of acetoxydehydroaustin (PubMed:28233494). The short chain dehydrogenase ausT catalyzes the reduction of the double bond present between carbon atoms 1 and 2 to convert 7-dehydrodehydroaustin into 1,2-dihydro-7-hydroxydehydroaustin (PubMed:28233494). AusQ catalyzes not only an acetylation reaction but also the addition of the PKS ausV diketide product to 1,2-dihydro-7-hydroxydehydroaustin, forming precalidodehydroaustin (PubMed:28233494). Finally, the iron/alpha-ketoglutarate-dependent dioxygenase converts precalidodehydroaustin into calidodehydroaustin (PubMed:28233494).
  Evidence for the pathway: curator inference (PMID:28233494)
Member: Austinoid biosynthesis cluster protein H, gene ausH, UniProt A0A0U5GHC1
  Function: Part of the gene cluster that mediates the biosynthesis of calidodehydroaustin, a fungal meroterpenoid (PubMed:28233494, PubMed:29076725). The first step of the pathway is the synthesis of 3,5-dimethylorsellinic acid by the polyketide synthase ausA (PubMed:28233494). 3,5-dimethylorsellinic acid is then prenylated by the polyprenyl transferase ausN (PubMed:28233494). Further epoxidation by the FAD-dependent monooxygenase ausM and cyclization by the probable terpene cyclase ausL lead to the formation of protoaustinoid A (By similarity). Protoaustinoid A is then oxidized to spiro-lactone preaustinoid A3 by the combined action of the FAD-binding monooxygenases ausB and ausC, and the dioxygenase ausE (By similarity). Acid-catalyzed keto-rearrangement and ring contraction of the tetraketide portion of preaustinoid A3 by ausJ lead to the formation of preaustinoid A4 (By similarity). The aldo-keto reductase ausK, with the help of ausH, is involved in the next step by transforming preaustinoid A4 into isoaustinone which is in turn hydroxylated by the P450 monooxygenase ausI to form austinolide (By similarity). The cytochrome P450 monooxygenase ausG modifies austinolide to austinol (By similarity). Austinol is further acetylated to austin by the O-acetyltransferase ausP, which spontaneously changes to dehydroaustin (PubMed:28233494). The cytochrome P450 monooxygenase ausR then converts dehydroaustin is into 7-dehydrodehydroaustin (PubMed:28233494). The hydroxylation catalyzed by ausR permits the O-acetyltransferase ausQ to add an additional acetyl group to the molecule, leading to the formation of acetoxydehydroaustin (PubMed:28233494). The short chain dehydrogenase ausT catalyzes the reduction of the double bond present between carbon atoms 1 and 2 to convert 7-dehydrodehydroaustin into 1,2-dihydro-7-hydroxydehydroaustin (PubMed:28233494). AusQ catalyzes not only an acetylation reaction but also the addition of the PKS ausV diketide product to 1,2-dihydro-7-hydroxydehydroaustin, forming precalidodehydroaustin (PubMed:28233494). Finally, the iron/alpha-ketoglutarate-dependent dioxygenase converts precalidodehydroaustin into calidodehydroaustin (PubMed:28233494).
  Evidence for the pathway: curator inference (PMID:28233494)
Member: Cytochrome P450 monooxygenase ausI, gene ausI, UniProt A0A0U5CJM3, EC 1.-.-.-
  Cofactors: heme
  Location: Membrane; Single-pass membrane protein
  Function: Cytochrome P450 monooxygenase; part of the gene cluster that mediates the biosynthesis of calidodehydroaustin, a fungal meroterpenoid (PubMed:28233494, PubMed:29076725). The first step of the pathway is the synthesis of 3,5-dimethylorsellinic acid by the polyketide synthase ausA (PubMed:28233494). 3,5-dimethylorsellinic acid is then prenylated by the polyprenyl transferase ausN (PubMed:28233494). Further epoxidation by the FAD-dependent monooxygenase ausM and cyclization by the probable terpene cyclase ausL lead to the formation of protoaustinoid A (By similarity). Protoaustinoid A is then oxidized to spiro-lactone preaustinoid A3 by the combined action of the FAD-binding monooxygenases ausB and ausC, and the dioxygenase ausE (By similarity). Acid-catalyzed keto-rearrangement and ring contraction of the tetraketide portion of preaustinoid A3 by ausJ lead to the formation of preaustinoid A4 (By similarity). The aldo-keto reductase ausK, with the help of ausH, is involved in the next step by transforming preaustinoid A4 into isoaustinone which is in turn hydroxylated by the P450 monooxygenase ausI to form austinolide (By similarity). The cytochrome P450 monooxygenase ausG modifies austinolide to austinol (By similarity). Austinol is further acetylated to austin by the O-acetyltransferase ausP, which spontaneously changes to dehydroaustin (PubMed:28233494). The cytochrome P450 monooxygenase ausR then converts dehydroaustin is into 7-dehydrodehydroaustin (PubMed:28233494). The hydroxylation catalyzed by ausR permits the O-acetyltransferase ausQ to add an additional acetyl group to the molecule, leading to the formation of acetoxydehydroaustin (PubMed:28233494). The short chain dehydrogenase ausT catalyzes the reduction of the double bond present between carbon atoms 1 and 2 to convert 7-dehydrodehydroaustin into 1,2-dihydro-7-hydroxydehydroaustin (PubMed:28233494). AusQ catalyzes not only an acetylation reaction but also the addition of the PKS ausV diketide product to 1,2-dihydro-7-hydroxydehydroaustin, forming precalidodehydroaustin (PubMed:28233494). Finally, the iron/alpha-ketoglutarate-dependent dioxygenase converts precalidodehydroaustin into calidodehydroaustin (PubMed:28233494).
  Evidence for the pathway: curator inference (PMID:28233494)
Member: Austinoid biosynthesis cluster protein J, gene ausJ, UniProt A0A0U5GMR5
  Function: Part of the gene cluster that mediates the biosynthesis of calidodehydroaustin, a fungal meroterpenoid (PubMed:28233494, PubMed:29076725). The first step of the pathway is the synthesis of 3,5-dimethylorsellinic acid by the polyketide synthase ausA (PubMed:28233494). 3,5-dimethylorsellinic acid is then prenylated by the polyprenyl transferase ausN (PubMed:28233494). Further epoxidation by the FAD-dependent monooxygenase ausM and cyclization by the probable terpene cyclase ausL lead to the formation of protoaustinoid A (By similarity). Protoaustinoid A is then oxidized to spiro-lactone preaustinoid A3 by the combined action of the FAD-binding monooxygenases ausB and ausC, and the dioxygenase ausE (By similarity). Acid-catalyzed keto-rearrangement and ring contraction of the tetraketide portion of preaustinoid A3 by ausJ lead to the formation of preaustinoid A4 (By similarity). The aldo-keto reductase ausK, with the help of ausH, is involved in the next step by transforming preaustinoid A4 into isoaustinone which is in turn hydroxylated by the P450 monooxygenase ausI to form austinolide (By similarity). The cytochrome P450 monooxygenase ausG modifies austinolide to austinol (By similarity). Austinol is further acetylated to austin by the O-acetyltransferase ausP, which spontaneously changes to dehydroaustin (PubMed:28233494). The cytochrome P450 monooxygenase ausR then converts dehydroaustin is into 7-dehydrodehydroaustin (PubMed:28233494). The hydroxylation catalyzed by ausR permits the O-acetyltransferase ausQ to add an additional acetyl group to the molecule, leading to the formation of acetoxydehydroaustin (PubMed:28233494). The short chain dehydrogenase ausT catalyzes the reduction of the double bond present between carbon atoms 1 and 2 to convert 7-dehydrodehydroaustin into 1,2-dihydro-7-hydroxydehydroaustin (PubMed:28233494). AusQ catalyzes not only an acetylation reaction but also the addition of the PKS ausV diketide product to 1,2-dihydro-7-hydroxydehydroaustin, forming precalidodehydroaustin (PubMed:28233494). Finally, the iron/alpha-ketoglutarate-dependent dioxygenase converts precalidodehydroaustin into calidodehydroaustin (PubMed:28233494).
  Evidence for the pathway: curator inference (PMID:28233494)
Member: Aldo-keto reductase ausK, gene ausK, UniProt A0A0U5GHU6, EC 1.1.1.-
  Function: Aldo-keto reductase; part of the gene cluster that mediates the biosynthesis of calidodehydroaustin, a fungal meroterpenoid (PubMed:28233494, PubMed:29076725). The first step of the pathway is the synthesis of 3,5-dimethylorsellinic acid by the polyketide synthase ausA (PubMed:28233494). 3,5-dimethylorsellinic acid is then prenylated by the polyprenyl transferase ausN (PubMed:28233494). Further epoxidation by the FAD-dependent monooxygenase ausM and cyclization by the probable terpene cyclase ausL lead to the formation of protoaustinoid A (By similarity). Protoaustinoid A is then oxidized to spiro-lactone preaustinoid A3 by the combined action of the FAD-binding monooxygenases ausB and ausC, and the dioxygenase ausE (By similarity). Acid-catalyzed keto-rearrangement and ring contraction of the tetraketide portion of preaustinoid A3 by ausJ lead to the formation of preaustinoid A4 (By similarity). The aldo-keto reductase ausK, with the help of ausH, is involved in the next step by transforming preaustinoid A4 into isoaustinone which is in turn hydroxylated by the P450 monooxygenase ausI to form austinolide (By similarity). The cytochrome P450 monooxygenase ausG modifies austinolide to austinol (By similarity). Austinol is further acetylated to austin by the O-acetyltransferase ausP, which spontaneously changes to dehydroaustin (PubMed:28233494). The cytochrome P450 monooxygenase ausR then converts dehydroaustin is into 7-dehydrodehydroaustin (PubMed:28233494). The hydroxylation catalyzed by ausR permits the O-acetyltransferase ausQ to add an additional acetyl group to the molecule, leading to the formation of acetoxydehydroaustin (PubMed:28233494). The short chain dehydrogenase ausT catalyzes the reduction of the double bond present between carbon atoms 1 and 2 to convert 7-dehydrodehydroaustin into 1,2-dihydro-7-hydroxydehydroaustin (PubMed:28233494). AusQ catalyzes not only an acetylation reaction but also the addition of the PKS ausV diketide product to 1,2-dihydro-7-hydroxydehydroaustin, forming precalidodehydroaustin (PubMed:28233494). Finally, the iron/alpha-ketoglutarate-dependent dioxygenase converts precalidodehydroaustin into calidodehydroaustin (PubMed:28233494).
  Evidence for the pathway: curator inference (PMID:28233494)
Member: Terpene cyclase ausL, gene ausL, UniProt A0A0U5GIU9, EC 4.2.3.-
  Location: Membrane; Multi-pass membrane protein
  Function: Terpene cyclase; part of the gene cluster that mediates the biosynthesis of calidodehydroaustin, a fungal meroterpenoid (PubMed:28233494, PubMed:29076725). The first step of the pathway is the synthesis of 3,5-dimethylorsellinic acid by the polyketide synthase ausA (PubMed:28233494). 3,5-dimethylorsellinic acid is then prenylated by the polyprenyl transferase ausN (PubMed:28233494). Further epoxidation by the FAD-dependent monooxygenase ausM and cyclization by the probable terpene cyclase ausL lead to the formation of protoaustinoid A (By similarity). Protoaustinoid A is then oxidized to spiro-lactone preaustinoid A3 by the combined action of the FAD-binding monooxygenases ausB and ausC, and the dioxygenase ausE (By similarity). Acid-catalyzed keto-rearrangement and ring contraction of the tetraketide portion of preaustinoid A3 by ausJ lead to the formation of preaustinoid A4 (By similarity). The aldo-keto reductase ausK, with the help of ausH, is involved in the next step by transforming preaustinoid A4 into isoaustinone which is in turn hydroxylated by the P450 monooxygenase ausI to form austinolide (By similarity). The cytochrome P450 monooxygenase ausG modifies austinolide to austinol (By similarity). Austinol is further acetylated to austin by the O-acetyltransferase ausP, which spontaneously changes to dehydroaustin (PubMed:28233494). The cytochrome P450 monooxygenase ausR then converts dehydroaustin is into 7-dehydrodehydroaustin (PubMed:28233494). The hydroxylation catalyzed by ausR permits the O-acetyltransferase ausQ to add an additional acetyl group to the molecule, leading to the formation of acetoxydehydroaustin (PubMed:28233494). The short chain dehydrogenase ausT catalyzes the reduction of the double bond present between carbon atoms 1 and 2 to convert 7-dehydrodehydroaustin into 1,2-dihydro-7-hydroxydehydroaustin (PubMed:28233494). AusQ catalyzes not only an acetylation reaction but also the addition of the PKS ausV diketide product to 1,2-dihydro-7-hydroxydehydroaustin, forming precalidodehydroaustin (PubMed:28233494). Finally, the iron/alpha-ketoglutarate-dependent dioxygenase converts precalidodehydroaustin into calidodehydroaustin (PubMed:28233494).
  Evidence for the pathway: curator inference (PMID:28233494)
Member: FAD-dependent monooxygenase ausM, gene ausM, UniProt A0A0U5CJU6, EC 1.-.-.-
  Cofactors: FAD
  Location: Membrane; Single-pass membrane protein
  Function: FAD-dependent monooxygenase; part of the gene cluster that mediates the biosynthesis of calidodehydroaustin, a fungal meroterpenoid (PubMed:28233494, PubMed:29076725). The first step of the pathway is the synthesis of 3,5-dimethylorsellinic acid by the polyketide synthase ausA (PubMed:28233494). 3,5-dimethylorsellinic acid is then prenylated by the polyprenyl transferase ausN (PubMed:28233494). Further epoxidation by the FAD-dependent monooxygenase ausM and cyclization by the probable terpene cyclase ausL lead to the formation of protoaustinoid A (By similarity). Protoaustinoid A is then oxidized to spiro-lactone preaustinoid A3 by the combined action of the FAD-binding monooxygenases ausB and ausC, and the dioxygenase ausE (By similarity). Acid-catalyzed keto-rearrangement and ring contraction of the tetraketide portion of preaustinoid A3 by ausJ lead to the formation of preaustinoid A4 (By similarity). The aldo-keto reductase ausK, with the help of ausH, is involved in the next step by transforming preaustinoid A4 into isoaustinone which is in turn hydroxylated by the P450 monooxygenase ausI to form austinolide (By similarity). The cytochrome P450 monooxygenase ausG modifies austinolide to austinol (By similarity). Austinol is further acetylated to austin by the O-acetyltransferase ausP, which spontaneously changes to dehydroaustin (PubMed:28233494). The cytochrome P450 monooxygenase ausR then converts dehydroaustin is into 7-dehydrodehydroaustin (PubMed:28233494). The hydroxylation catalyzed by ausR permits the O-acetyltransferase ausQ to add an additional acetyl group to the molecule, leading to the formation of acetoxydehydroaustin (PubMed:28233494). The short chain dehydrogenase ausT catalyzes the reduction of the double bond present between carbon atoms 1 and 2 to convert 7-dehydrodehydroaustin into 1,2-dihydro-7-hydroxydehydroaustin (PubMed:28233494). AusQ catalyzes not only an acetylation reaction but also the addition of the PKS ausV diketide product to 1,2-dihydro-7-hydroxydehydroaustin, forming precalidodehydroaustin (PubMed:28233494). Finally, the iron/alpha-ketoglutarate-dependent dioxygenase converts precalidodehydroaustin into calidodehydroaustin (PubMed:28233494).
  Evidence for the pathway: curator inference (PMID:28233494)
Member: Polyprenyl transferase ausN, gene ausN, UniProt A0A0U5CJV1, EC 2.5.1.-
  3,5-dimethylorsellinate + (2E,6E)-farnesyl diphosphate => (3R)-3-farnesyl-6-hydroxy-2,3,5-trimethyl-4-oxocyclohexa-1,5-diene-1-carboxylate + diphosphate + H(+) [RHEA:49632]
  Cofactors: Mg(2+)
  Location: Membrane; Multi-pass membrane protein
  Evidence for the pathway: experimental (PMID:28233494)
Member: Iron/alpha-ketoglutarate-dependent dioxygenase ausO, gene ausO, UniProt A0A0U5GFR4, EC 1.14.-.-
  Cofactors: Fe cation
  Function: Iron/alpha-ketoglutarate-dependent dioxygenase; part of the gene cluster that mediates the biosynthesis of calidodehydroaustin, a fungal meroterpenoid (PubMed:28233494, PubMed:29076725). The first step of the pathway is the synthesis of 3,5-dimethylorsellinic acid by the polyketide synthase ausA (PubMed:28233494). 3,5-dimethylorsellinic acid is then prenylated by the polyprenyl transferase ausN (PubMed:28233494). Further epoxidation by the FAD-dependent monooxygenase ausM and cyclization by the probable terpene cyclase ausL lead to the formation of protoaustinoid A (By similarity). Protoaustinoid A is then oxidized to spiro-lactone preaustinoid A3 by the combined action of the FAD-binding monooxygenases ausB and ausC, and the dioxygenase ausE (By similarity). Acid-catalyzed keto-rearrangement and ring contraction of the tetraketide portion of preaustinoid A3 by ausJ lead to the formation of preaustinoid A4 (By similarity). The aldo-keto reductase ausK, with the help of ausH, is involved in the next step by transforming preaustinoid A4 into isoaustinone which is in turn hydroxylated by the P450 monooxygenase ausI to form austinolide (By similarity). The cytochrome P450 monooxygenase ausG modifies austinolide to austinol (By similarity). Austinol is further acetylated to austin by the O-acetyltransferase ausP, which spontaneously changes to dehydroaustin (PubMed:28233494). The cytochrome P450 monooxygenase ausR then converts dehydroaustin is into 7-dehydrodehydroaustin (PubMed:28233494). The hydroxylation catalyzed by ausR permits the O-acetyltransferase ausQ to add an additional acetyl group to the molecule, leading to the formation of acetoxydehydroaustin (PubMed:28233494). The short chain dehydrogenase ausT catalyzes the reduction of the double bond present between carbon atoms 1 and 2 to convert 7-dehydrodehydroaustin into 1,2-dihydro-7-hydroxydehydroaustin (PubMed:28233494). AusQ catalyzes not only an acetylation reaction but also the addition of the PKS ausV diketide product to 1,2-dihydro-7-hydroxydehydroaustin, forming precalidodehydroaustin (PubMed:28233494). Finally, the iron/alpha-ketoglutarate-dependent dioxygenase converts precalidodehydroaustin into calidodehydroaustin (PubMed:28233494).
  Evidence for the pathway: experimental (PMID:28233494)
